SynGO synapse annotation of Septin7
GO-CAM causal activity model. Organism: Rattus norvegicus.
Rationale: Fig.8: "Phosphorylated Sept7 Interacts with PSD95 and Restricts Its Mobility" - "To test whether the stable spine-associated population of Sept7 could associate with PSD95 and restrict its mobility, thereby mediating spine stability and its maturation, we measured the effect of TAOK2 mediated Sept7 phosphorylation on the mobility of PSD95 in dissociated neurons. Neurons were transfected with GFP-tagged PSD95 along with either control shRNA, TAOK2 specific shRNA, phosphomutant Sept7T426A, or phosphomimetic Sept7T426D. Individual PSD95-GFP punctae in each condition were then photobleached, and the extent of fluorescence recovery was measured over a period of 20 min (Figures 8B-8D). The mobile fraction of PSD95 increased from 45.75% in control to 77.76% in TAOK2 knockdown neurons. Likewise, approximately 77% of PSD95 was in the mobile fraction in neurons expressing the phosphomutant Sept7T426A. In contrast, expression of the phosphomimetic Sept7T426D further reduced the mobile fraction of PSD95 to 36.5% of the total population, as compared to the 45% in control neurons (Figure 8D). These data indicate that the mobility of PSD95 is regulated by TAOK2 mediated phosphorylation of Sept7, providing a direct mechanism for dendritic spine stability.". Experimental description: - "Neuronal Cultures and Transfection: Hippocampi were obtained from E18 Sprague-Dawley rat (Harlan Lab) embryos..." - "Human TAOK2 cDNA in pCMV sport 6.0 (Ultanir et al., 2014) ..." - "Rat and human Septin7 cDNA clones were purchased from ..."
Gene products: Septin7

Annotated activities:
1. structural constituent of postsynapse, enabled by Septin7 [cell-based assay, confocal microscopy, direct assay, over expression analysis, pharmacological assay: PMID 28065648]
   occurs in: glutamatergic synapse (part of hippocampal formation) [PMID 28065648]